Caption: (a) Schematic showing the major constituents in melanized ascomycetes fungus (A. morbosa) also known as black knot. (b) Biosynthetic pathway of DHN-melanin from pentaketide based on the previous literature.,
Paper: Isolation and Characterization of Allomelanin from Pathogenic Black Knot Fungus—a Sustainable Source of Melanin. Saranshu Singla, et al. ACS Omega. 2021 Dec 28;6(51):35514-35522. PMC8717558, F7
Pathway figure: Isolation and Characterization of Allomelanin from Pathogenic Black Knot Fungus—a Sustainable Source of Melanin
